ACO1: pathway-derived functional interactions
Reactome functional interaction network. Organism: Homo sapiens.

ACO1 is acted on by [expression control] CTCF.
ACO1 is inhibited by (-) [inhibition] GLRX3.